Pathway figure: Kyoto Encyclopedia of Genes and Genomes (KEGG)-enriched pathways and related genes
Paper: High Cancer Susceptibility Candidate 8 Expression Is Associated With Poor Prognosis of Pancreatic Adenocarcinoma: Validated Analysis Based on Four Cancer Databases. Yingyi Wang, et al. Front Cell Dev Biol. 2020;8:392. PMC7287184, F5
Possible Homo sapiens genes, matched automatically to the figure's text: TNFRSF10B, SESN1, GTSE1, RRM2, PERP, BCL2L1, STEAP3, SERPINB5, CDK1, CHEK2, CCND1, CCNB2, SFN, CDK2, CDC25C, YWHAZ, MCM4, CCNA1, CDK7, CDC20, TTK, CDC6, PKMYT1, BUB1, CDC45, PLK1, SMAD4, CCNA2, PTTG1

Caption: Kyoto Encyclopedia of Genes and Genomes (KEGG)-enriched pathways and related genes. The two blue dots in the center represent the enriched pathway and the yellow dots beside represent the enriched genes.
